Angustifoline
KEGG compound C10751

## Properties
  Formula: C14H22N2O
  Exact mass: 234.1732
  Mol weight: 234.34

## Classification
  Phytochemical compounds > Alkaloids > Alkaloids derived from lysine > Quinolizidine alkaloids

## Cross-references
  CAS: 550-43-6
  PubChem: 12934
  ChEBI: 181380 2724
  KNApSAcK: C00002208
  NIKKAJI: J13.580A
